ARMCX6 (Homo sapiens): relations recorded in Comparative Toxicogenomics Database

ARMCX6 is affected by aflatoxin B1 [PMID 27153756]; benzo[a]pyrene [PMID 27901495]; bisphenol A [PMID 25181051, 29275510]; copper(II) sulfate [PMID 19549813]; dicrotophos [PMID 28302478]; doxorubicin [PMID 29803840]; sunitinib [PMID 31533062]; valproic acid [PMID 23179753].